Folic Acid Attenuates Glial Activation in Neonatal Mice and Improves Adult Mood Disorders Through Epigenetic Regulation
Folic Acid Attenuates Glial Activation in Neonatal Mice and Improves Adult Mood Disorders Through Epigenetic Regulation. Tiantian Zhao, et al. Front Pharmacol. 2022;13:818423. PMC8859176, F10

Schematic diagram shows the possible mechanism of FA against depression and anxiety in astrocytes and microglia. FA could improve neonatal encephalitis and PIA-induced neuropsychiatric disorders through different regulatory mechanisms in different glial cells. FA prevents inflammatory events by interfering with NF-κB signaling pathway in astrocytes, and both the NF-κB signaling pathway and P38/MAPK signaling pathway in microglia. In addition, FA plays important roles in PIA models through EZH2/H3K27me3-mediated IL-10 and BDNF in astrocytes, and KDM4A/H3K9me3-mediated IL-13 in microglia, respectively.

Text mining of the figure suggests these Homo sapiens genes: EZH2, KDM4A, BDNF
Text mining of the figure suggests these Mus musculus genes: fa, Ezh2, Kdm4a, ap, Apk, Bdnf
